Curated chemical-gene interactions, Comparative Toxicogenomics Database
Organism: Rattus norvegicus

Effects on cell and tissue processes:
- the compound affects vasodilation, in Aorta, Thoracic (PMID 22982565)

Compound: epsilon-viniferin (MeSH C091891)
